# CueR regulon

Organism: Citrobacter koseri ATCC BAA-895
Source: RegPrecise 3
Regulator type: Transcription factor
Regulation mode: activator (repressor)
Size: 2 genes in 2 operons
Method: comparative genomics reconstruction; positions are relative to the first gene's start codon

Regulated operons:
- copA. Site: ACCTTCCCCTTGATGGAAGGT at -67 (score 6.2). Genes: copA (CKO_02665): Copper-translocating P-type ATPase (EC 3.6.3.4).
- cueO. Site: ACCTTCCCGTAAGGGGAGGGT at -73 (score 6.7). Genes: cueO (CKO_03244): Multicopper oxidase.

Biological process: Copper resistance
Effector: Copper ion, (Cu+)
Regulator family: MerR
Regulator locus tag: CKO_02653
Regulog: CueR - Enterobacteriales
